Candidate Homo sapiens genes, from OCR of the figure and alias matching: NLRC3, TRAF6, PYY

Caption: The primary mechanisms through which short‐chain fatty acids (SCFAs) regulate type 2 diabetes mellitus (T2DM). SCFAs enhance glucose metabolism by activating G protein‐coupled receptors (GPRs), promoting the secretion of glucagon‐like peptide‐1 (GLP‐1) and peptide YY (PYY), and inhibiting histone deacetylases (HDACs). Furthermore, SCFAs are closely linked to the protein kinase C‐phospholipase C‐AMP‐activated protein kinase alpha (PKC‐PLC‐AMPKα) signalling pathway and contribute to the maintenance of colonic epithelial barrier integrity in diabetic mice by stimulating the NLRP3 inflammasome in conjunction with GPR43. AMPKα, Adenosine 5′‐monophosphate‐activated protein kinase α; GLP‐1, glucagon‐like peptide‐1; GPRs, G‐protein‐coupled receptors; HDACs, histone deacetylases; NLRC3, NLR family CARD domain‐containing 3; PKC‐PLC, protein kinase C‐phospholipase C; PYY, peptide YY; SCFAs, short‐chain fatty acids; TNFα, tumour necrosis factor α
Paper: Targeted Therapy for Gut Microbiota: Candidates for a Novel Strategy to Ameliorate Type 2 Diabetes Mellitus. Jiangyan Wang, et al. Microb Biotechnol. 2025 Dec;18(12). PMC12703821, F3
Pathway figure: Primary mechanisms through which short‐chain fatty acids (SCFAs) regulate type 2 diabetes mellitus (T2DM)
